BPI fold-containing family C
KEGG ortholog K25377
Symbol: BPIFC

Genes in model organisms:
- Homo sapiens (human): BPIFC
